A drug

[Properties]
* Component: Tramadol hydrochloride, Acetaminophen

[Efficacy]
* Pain relief

[Metabolism]
* Enzyme: CYP2D6, CYP3A4

[Interactions]
* Drug interaction

[Class]
* Analgesic
* DG01984  Opioid analgesics
* Metabolizing enzyme substrate
* DG01644  CYP2D6 substrate
* DG01633  CYP3A/CYP3A4 substrate
* DG02913  CYP3A4 substrate

The drug described above: Tramadol hydrochloride and acetaminophen
KEGG drug D09999
Also called: Tramcet (TN)

[Products]
* TRAMADOL HYDROCHLORIDE AND ACETAMINOPHEN (Amneal Pharmaceuticals of New York LLC), TRAMADOL HYDROCHLORIDE AND ACETAMINOPHEN (Asclemed USA), TRAMADOL HYDROCHLORIDE AND ACETAMINOPHEN (Asclemed USA), TRAMADOL HYDROCHLORIDE AND ACETAMINOPHEN (Aurobindo Pharma Limited), TRAMADOL HYDROCHLORIDE AND ACETAMINOPHEN (AvPAK), TRAMADOL HYDROCHLORIDE AND ACETAMINOPHEN (Bryant Ranch Prepack), TRAMADOL HYDROCHLORIDE AND ACETAMINOPHEN (Bryant Ranch Prepack), TRAMADOL HYDROCHLORIDE AND ACETAMINOPHEN (Bryant Ranch Prepack), TRAMADOL HYDROCHLORIDE AND ACETAMINOPHEN (Direct_Rx), TRAMADOL HYDROCHLORIDE AND ACETAMINOPHEN (Medsource Pharmaceuticals), TRAMADOL HYDROCHLORIDE AND ACETAMINOPHEN (Micro Labs Limited), TRAMADOL HYDROCHLORIDE AND ACETAMINOPHEN (NuCare Pharmaceuticals), TRAMADOL HYDROCHLORIDE AND ACETAMINOPHEN (NuCare Pharmaceuticals), TRAMADOL HYDROCHLORIDE AND ACETAMINOPHEN (NuCare Pharmaceuticals), TRAMADOL HYDROCHLORIDE AND ACETAMINOPHEN (Preferred Pharmaceuticals), TRAMADOL HYDROCHLORIDE AND ACETAMINOPHEN (Proficient Rx LP), TRAMADOL HYDROCHLORIDE AND ACETAMINOPHEN (Proficient Rx LP), TRAMADOL HYDROCHLORIDE AND ACETAMINOPHEN (Proficient Rx LP), TRAMADOL HYDROCHLORIDE AND ACETAMINOPHEN (REMEDYREPACK), TRAMADOL HYDROCHLORIDE AND ACETAMINOPHEN (St. Mary's Medical Park Pharmacy), TRAMADOL HYDROCHLORIDE AND ACETAMINOPHEN (St. Mary's Medical Park Pharmacy), TRAMADOL HYDROCHLORIDE AND ACETAMINOPHEN (Sun Pharmaceutical Industries), TRAMADOL HYDROCHLORIDE AND ACETAMINOPHEN (Zydus Lifesciences Limited), TRAMADOL HYDROCHLORIDE AND ACETAMINOPHEN (Zydus Pharmaceuticals USA)

[Classification]
* Anatomical Therapeutic Chemical (ATC) classification > N NERVOUS SYSTEM > N02 ANALGESICS > N02A OPIOIDS > N02AJ Opioids in combination with non-opioid analgesics > N02AJ13 Tramadol and paracetamol
* USP drug classification > Analgesics > Analgesics Combinations > Acetaminophen/ Tramadol Hydrochloride
* Therapeutic category of drugs in Japan > 1  Agents affecting nervous system and sensory organs > 11  Agents affecting central nervous system > 114  Antipyretics and analgesics, anti-inflammatory agents > 1149  Others
* Drug groups > Analgesic > DG01984  Opioid analgesics
* Drug groups > Metabolizing enzyme substrate > DG01644  CYP2D6 substrate
* Drug groups > Metabolizing enzyme substrate > DG01633  CYP3A/CYP3A4 substrate > DG02913  CYP3A4 substrate
* Drug metabolizing enzymes and transporters [br08309.html] > Drug metabolizing enzymes
* Pharmacogenomic biomarkers [br08341.html] > Polymorphisms and mutations affecting drug response

[Comment]
* Tramadol is a substrate of CYP2D6 and CYP3A4.
* Therapeutic category: 1149
* ATC code: N02AJ13
* Product: D09999<JP/US>

[Cross-references]
* PubChem: 135626720
